One subsystem of Oliveira2022 - GSM Model of the Xylella fastidiosa’s_iMS508 (BioModels MODEL2205020002), a genome-scale metabolic model of Xylella fastidiosa: 10 reactions and 1 gene.

1. 1,3,4,6-Tetrachloro-1,4-cyclohexadiene+H2O=>2,4,5-Trichloro-2,5-cyclohexadiene-1-ol+Hydrochloricacid, EC 3.8.1.5
   1,3,4,6-Tetrachloro-1,4-cyclohexadiene + H2O → 2,4,5-Trichloro-2,5-cyclohexadiene-1-ol + Hydrochloric acid  (periplasmic)
   Genes: B9J09_RS04845
   KEGG R05369

2. beta-2,3,4,5,6-Pentachlorocyclohexanol+H2O<=>beta-2,3,5,6-Tetrachloro-1,4-cyclohexanediol+Hydrochloricacid, EC 3.8.1.5
   H2O + beta-2,3,4,5,6-Pentachlorocyclohexanol ⇌ beta-2,3,5,6-Tetrachloro-1,4-cyclohexanediol + Hydrochloric acid  (periplasmic)
   Genes: B9J09_RS04845
   KEGG R07670

3. beta-1,2,3,4,5,6-Hexachlorocyclohexane+H2O<=>beta-2,3,4,5,6-Pentachlorocyclohexanol+Hydrochloricacid, EC 3.8.1.5
   H2O + beta-1,2,3,4,5,6-Hexachlorocyclohexane ⇌ beta-2,3,4,5,6-Pentachlorocyclohexanol + Hydrochloric acid  (periplasmic)
   Genes: B9J09_RS04845
   KEGG R07669

4. 2,4,5-Trichloro-2,5-cyclohexadiene-1-ol+H2O=>2,5-Dichloro-2,5-cyclohexadiene-1,4-diol+Hydrochloricacid, EC 3.8.1.5
   H2O + 2,4,5-Trichloro-2,5-cyclohexadiene-1-ol → 2,5-Dichloro-2,5-cyclohexadiene-1,4-diol + Hydrochloric acid  (periplasmic)
   Genes: B9J09_RS04845
   KEGG R05370

5. beta-1,2,3,4,5,6-Hexachlorocyclohexane+H2O<=>beta-2,3,4,5,6-Pentachlorocyclohexanol+Hydrochloricacid, EC 3.8.1.5
   H2O + beta-1,2,3,4,5,6-Hexachlorocyclohexane ⇌ beta-2,3,4,5,6-Pentachlorocyclohexanol + Hydrochloric acid  (cytoplasmic)
   Genes: B9J09_RS04845
   KEGG R07669

6. beta-2,3,4,5,6-Pentachlorocyclohexanol+H2O<=>beta-2,3,5,6-Tetrachloro-1,4-cyclohexanediol+Hydrochloricacid, EC 3.8.1.5
   beta-2,3,4,5,6-Pentachlorocyclohexanol + H2O ⇌ beta-2,3,5,6-Tetrachloro-1,4-cyclohexanediol + Hydrochloric acid  (cytoplasmic)
   Genes: B9J09_RS04845
   KEGG R07670

7. 2,4,5-Trichloro-2,5-cyclohexadiene-1-ol<=>2,5-Dichlorophenol+Hydrochloricacid
   2,4,5-Trichloro-2,5-cyclohexadiene-1-ol ⇌ 2,5-Dichlorophenol + Hydrochloric acid  (cytoplasmic)
   KEGG R05484

8. 1,2,4-Trichlorobenzene+Hydrochloricacid<=>1,3,4,6-Tetrachloro-1,4-cyclohexadiene
   1,2,4-Trichlorobenzene + Hydrochloric acid ⇌ 1,3,4,6-Tetrachloro-1,4-cyclohexadiene  (cytoplasmic)
   KEGG R05483

9. 1,3,4,6-Tetrachloro-1,4-cyclohexadiene+H2O=>2,4,5-Trichloro-2,5-cyclohexadiene-1-ol+Hydrochloricacid, EC 3.8.1.5
   H2O + 1,3,4,6-Tetrachloro-1,4-cyclohexadiene → Hydrochloric acid + 2,4,5-Trichloro-2,5-cyclohexadiene-1-ol  (cytoplasmic)
   Genes: B9J09_RS04845
   KEGG R05369

10. 2,4,5-Trichloro-2,5-cyclohexadiene-1-ol+H2O=>2,5-Dichloro-2,5-cyclohexadiene-1,4-diol+Hydrochloricacid, EC 3.8.1.5
   H2O + 2,4,5-Trichloro-2,5-cyclohexadiene-1-ol → 2,5-Dichloro-2,5-cyclohexadiene-1,4-diol + Hydrochloric acid  (cytoplasmic)
   Genes: B9J09_RS04845
   KEGG R05370

Subsystem: Chlorocyclohexane and chlorobenzene degradation